Possible Homo sapiens genes, matched automatically to the figure's text: AKT1, AKT2, AKT3, EPHB2, MAPK1, MAPK3, MAPK8, MAPK9, MAPK10, MAPK11, MAPK12, MAPK13, MAPK14, CRK, AIMP2, GRAP2, AHSA1, POLDIP2, LINC02702

Caption: Schematic illustration of the nature‐inspired design and immune‐inert biomodulation of endogenous protein‐modified gold nanorods (eP@Au NRs) through the suppression of PI3K‐Akt/MAPK signaling pathways under NIR light for tumor‐specific imaging and therapy. a) Schematic illustration of the acquisition approach of endogenous proteins from blood. b) Schematic illustration of the synthesis procedures of PEG@Au and eP@Au NRs. c) Schematic illustration of specifically activated imaging and therapeutic functionalities of eP@Au NRs for tumors via eP‐propelled biomodulation triggered by the suppression of PI3K‐Akt/MAPK signaling pathways under NIR irradiation
Paper: Endogenous Protein‐Modified Gold Nanorods as Immune‐Inert Biomodulators for Tumor‐Specific Imaging and Therapy. Chunyan Fang, et al. Adv Healthc Mater. 2025 Jan 23;14(7). PMC11912115, F1
Pathway figure: Endogenous Protein‐Modified Gold Nanorods as Immune‐Inert Biomodulators for Tumor‐Specific Imaging and Therapy
